Regulon: Rex regulon
Species: Streptomyces avermitilis MA-4680
Database: RegPrecise 3
Biological process: Energy metabolism
Effector: NADH
Regulator family: Rex
Regulator locus tag: SAV_4738
Regulog: Rex - Streptomycetaceae
Regulator type: Transcription factor
Regulation mode: repressor
Size: 39 genes in 9 operons
Method: comparative genomics reconstruction; positions are relative to the first gene's start codon

Regulated operons:
- whiE. Site: TCGTGAAAGCGTTCACAT at -60 (score 5.5). Genes: whiE (SAV_3016): WhiB-family transcriptional regulator involved in differentiation and sporulation.
- rex-hemA-hemC-hemD. Site: TTGTGCACGCGTTCACAA at -94 (score 6). Genes: rex (SAV_4738): Redox-sensitive transcriptional regulator Rex; hemA (SAV_4739): Glutamyl-tRNA reductase (EC 1.2.1.70); hemC (SAV_4740): Porphobilinogen deaminase (EC 2.5.1.61); hemD (SAV_4741): Uroporphyrinogen-III methyltransferase (EC 2.1.1.107) / Uroporphyrinogen-III synthase (EC 4.2.1.75).
- hppA. Site: TCGTGAATTGATTCACGA at -212 (score 5). Genes: hppA (SAV_4616): Pyrophosphate-energized proton pump (EC 3.6.1.1).
- ndh. Site: TTGTGAAGGGGCGCACGA at -136 (score 5.2). Genes: ndh (SAV_3529): NADH dehydrogenase (EC 1.6.99.3).
- atpI-atpB-atpE-atpF-atpH-atpA-atpG-atpD-atpC. Site: TTGTGATACGGTTCACGA at -154 (score 5.1). Genes: atpI (SAV_2888): ATP synthase protein I; atpB (SAV_2887): ATP synthase A chain (EC 3.6.3.14); atpE (SAV_2886): ATP synthase C chain (EC 3.6.3.14); atpF (SAV_2885): ATP synthase B chain (EC 3.6.3.14); atpH (SAV_2884): ATP synthase delta chain (EC 3.6.3.14); atpA (SAV_2883): ATP synthase alpha chain (EC 3.6.3.14); atpG (SAV_2882): ATP synthase gamma chain (EC 3.6.3.14); atpD (SAV_2881): ATP synthase beta chain (EC 3.6.3.14); atpC (SAV_2880): ATP synthase epsilon chain (EC 3.6.3.14).
- nuoA-nuoB-nuoC-nuoD-nuoE-nuoF-nuoG-nuoH-nuoI-nuoJ-nuoK-nuoL-nuoM-nuoN. Site: TTGTGACCTGCTTCACAT at -164 (score 5.4). Genes: nuoA (SAV_4837): NADH ubiquinone oxidoreductase chain A (EC 1.6.5.3); nuoB (SAV_4838): NADH-ubiquinone oxidoreductase chain B (EC 1.6.5.3); nuoC (SAV_4839): NADH-ubiquinone oxidoreductase chain C (EC 1.6.5.3); nuoD (SAV_4840): NADH-ubiquinone oxidoreductase chain D (EC 1.6.5.3); nuoE (SAV_4841): NADH-ubiquinone oxidoreductase chain E (EC 1.6.5.3); nuoF (SAV_4842): NADH-ubiquinone oxidoreductase chain F (EC 1.6.5.3); nuoG (SAV_4843): NADH-ubiquinone oxidoreductase chain G (EC 1.6.5.3); nuoH (SAV_4844): NADH-ubiquinone oxidoreductase chain H (EC 1.6.5.3); nuoI (SAV_4845): NADH-ubiquinone oxidoreductase chain I (EC 1.6.5.3); nuoJ (SAV_4846): NADH-ubiquinone oxidoreductase chain J (EC 1.6.5.3); nuoK (SAV_4847): NADH-ubiquinone oxidoreductase chain K (EC 1.6.5.3); nuoL (SAV_4848): NADH-ubiquinone oxidoreductase chain L (EC 1.6.5.3); nuoM (SAV_4849): NADH-ubiquinone oxidoreductase chain M (EC 1.6.5.3); nuoN (SAV_4850): NADH-ubiquinone oxidoreductase chain N (EC 1.6.5.3).
- resA-ccdA-resB-resC. Site: ATGCGAAACTTTTCACAT at -16 (score 3.9). Genes: resA (SAV_4798): Thiol:disulfide oxidoreductase related to ResA; ccdA (SAV_4799): Cytochrome c-type biogenesis protein CcdA (DsbD analog); resB (SAV_4800): Ccs1/ResB-related putative cytochrome C-type biogenesis protein; resC (SAV_4801): Cytochrome c-type biogenesis protein CcsA/ResC.
- SCO3101-mazG. Site: TTGTGCACCGTCGCACAA at -36 (score 4.8). Genes: SCO3101 (SAV_3538): Putative lipoprotein; mazG (SAV_3537): Triphosphate pyrophosphohydrolase MazG.
- cydA-cydB-cydCD. Site: ATGTGAACGCGTTCACAA at -98 (score 6). Genes: cydA (SAV_4260): Cytochrome d ubiquinol oxidase subunit I (EC 1.10.3.-); cydB (SAV_4259): Cytochrome d ubiquinol oxidase subunit II (EC 1.10.3.-); cydCD (SAV_4258): ABC transporter permease CydC / ATP-binding protein CydD.
